Bacteriochlorophyllide c
KEGG compound C18161

[Properties]
* Formula: C31H28MgN4O4(R1)(R2)

[Reactions]
* Bacteriochlorophyllide d + S-Adenosyl-L-methionine <=> Bacteriochlorophyllide c + S-Adenosyl-L-homocysteine (R09063, EC 2.1.1.333)
* Bacteriochlorophyllide c + trans,trans-Farnesyl diphosphate <=> Bacteriochlorophyll c + Diphosphate (R09064, EC 2.5.1.-)
* S-Adenosyl-L-methionine + Bacteriochlorophyllide c + H2O <=> 7-(Hydroxymethyl)bacteriochlorophyllide c + 5'-Deoxyadenosine + L-Methionine (R11484, EC 1.17.98.2)
* 2 S-Adenosyl-L-methionine + Bacteriochlorophyllide c + H2O <=> Bacteriochlorophyllide e + 2 5'-Deoxyadenosine + 2 L-Methionine (R11710, EC 1.17.98.2)

[Pathways]
* Porphyrin metabolism (map00860)
* Biosynthesis of secondary metabolites (map01110)

[Comment]
* Generic compound in reaction hierarchy
* R1 = ethyl or propyl or isobutyl or neopentyl
* R2 = methyl or ethyl

[Cross-references]
* PubChem: 96024377
